Organism: Shigella sonnei (strain Ss046)

Sub-pathway: glycerone phosphate from sn-glycerol 3-phosphate (anaerobic route)
Step 1 of 1: Anaerobic glycerol-3-phosphate dehydrogenase subunit B, gene glpB (SSON_2303), UniProt Q3YZW4, EC 1.1.5.3
  a quinone + sn-glycerol 3-phosphate = dihydroxyacetone phosphate + a quinol [RHEA:18977]
  Cofactors: FMN
  Function: Conversion of glycerol 3-phosphate to dihydroxyacetone. Uses fumarate or nitrate as electron acceptor.
  Evidence for the pathway: by sequence model

Pathway: glycerol degradation via glycerol kinase pathway (polyol metabolism) in Shigella sonnei (strain Ss046).
